EC 3.5.1.49: formamidase (BRENDA)
Reaction: Formamide + H2O = formate + NH3
Class: Hydrolases > Acting on carbon-nitrogen bonds, other than peptide bonds > In linear amides
Synonyms: Fmd, Formamide amidohydrolase, formamidase, acetamidase/formamidase, Amds/fmds, formamidase AmiF, AmiF formamidase, formamide aminohydrolase, AmiF, TE19, HpyAmiF, BceAmiF
KEGG pathways: Cyanoamino acid metabolism; Glyoxylate and dicarboxylate metabolism; Microbial metabolism in diverse environments; Nitrogen metabolism
MetaCyc pathways: acrylonitrile degradation I; cyanide detoxification II
BRENDA pathways: degradation of aromatic, nitrogen containing compounds

Protein in Helicobacter pylori: studied in [Skouloubris 1997, Skouloubris 2001, van Vliet 2004, Hung 2007]; amiF (O25836) [Han 2007, Martinez-Rodriguez 2019, Guo 2020]
Natural substrates and products in Helicobacter pylori: formamide + H2O -> formate + NH3 [van Vliet 2004, Martinez-Rodriguez 2019]
Substrates and products in Helicobacter pylori: formamide + H2O -> formate + NH3 (from AmiE gene, very low activity) [Skouloubris 1997]; formamide + H2O -> formate + NH3 (from AmiF gene, that exclusively hydrolyzes formamide, involved in nitrogen metabolism) [Skouloubris 2001]; formamide + H2O -> formate + NH3 (unique and specific substrate) [Skouloubris 2001]; 3D structure study is built by homology modeling and catalytic mechanism study [Han 2007]
Activators (+) in Helicobacter pylori: Ni2+ [van Vliet 2004]
Inhibitors (-) in Helicobacter pylori: iodoacetate (2.5 mM, 55% inhibition) [Skouloubris 2001]
KM in Helicobacter pylori: 32 mM for Formamide (pH 7.4, 30°C) [Skouloubris 2001]
Specific activity in Helicobacter pylori: 1040 µmol/min/mg (pH 7.4, 30°C) [Skouloubris 2001]; 0.05 µmol/min/mg (amidase activity wild-type Helicobacter pylori 26695, pH 7.0, 0 micromol NiCl2 supplementation) [van Vliet 2004]; 0.05 µmol/min/mg (amidase activity wild-type Helicobacter pylori 26695, pH 7.0, 1 micromol NiCl2 supplementation) [van Vliet 2004]; 0.1 µmol/min/mg (amidase activity wild-type Helicobacter pylori 26695, pH 7.0) [van Vliet 2004]; 0.1 µmol/min/mg (amidase activity wild-type Helicobacter pylori 26695, pH 7.0, 100 micromol NiCl2 supplementation) [van Vliet 2004]; 0.5 µmol/min/mg (amidase activity wild-type Helicobacter pylori 26695, pH 7.0, 500 micromol NiCl2 supplementation) [van Vliet 2004]; 0.55 µmol/min/mg (amidase activity wild-type Helicobacter pylori 26695, pH 7.0, 1000 micromol NiCl2 supplementation) [van Vliet 2004]; 0.6 µmol/min/mg (amidase activity wild-type Helicobacter pylori 26695, pH 5.5) [van Vliet 2004]; 5 µmol/min/mg (formamidase activity wild-type Helicobacter pylori 26695, pH 7.0) [van Vliet 2004]; 5 µmol/min/mg (urease activity wild-type Helicobacter pylori 26695, pH 7.0) [van Vliet 2004]; 5.2 µmol/min/mg (formamidase activity wild-type Helicobacter pylori 26695, pH 7.0, 1000 micromol NiCl2 supplementation) [van Vliet 2004]; 6 µmol/min/mg (formamidase activity wild-type Helicobacter pylori 26695, pH 7.0, 0 micromol NiCl2 supplementation) [van Vliet 2004]; 6 µmol/min/mg (formamidase activity wild-type Helicobacter pylori 26695, pH 7.0, 1 micromol NiCl2 supplementation) [van Vliet 2004]; 8 µmol/min/mg (formamidase activity wild-type Helicobacter pylori 26695, pH 7.0, 500 micromol NiCl2 supplementation) [van Vliet 2004]; 8 µmol/min/mg (urease activity wild-type Helicobacter pylori 26695, pH 7.0, 0 micromol NiCl2 supplementation) [van Vliet 2004]; 8.1 µmol/min/mg (formamidase activity wild-type Helicobacter pylori 26695, pH 7.0, 100 micromol NiCl2 supplementation) [van Vliet 2004]; 20 µmol/min/mg (urease activity wild-type Helicobacter pylori 26695, pH 5.5) [van Vliet 2004]; 25 µmol/min/mg (formamidase activity wild-type Helicobacter pylori 26695, pH 5.5) [van Vliet 2004]; 30 µmol/min/mg (urease activity wild-type Helicobacter pylori 26695, pH 7.0, 1 micromol NiCl2 supplementation) [van Vliet 2004]; 60 µmol/min/mg (urease activity wild-type Helicobacter pylori 26695, pH 7.0, 100 micromol NiCl2 supplementation) [van Vliet 2004]; 70 µmol/min/mg (urease activity wild-type Helicobacter pylori 26695, pH 7.0, 1000 micromol NiCl2 supplementation) [van Vliet 2004]
Specific activity in Helicobacter pylori: 75 µmol/min/mg (urease activity wild-type Helicobacter pylori 26695, pH 7.0, 500 micromol NiCl2 supplementation) [van Vliet 2004]
Function in Helicobacter pylori: evolution (the enzyme is a nitrilase superfamily member) [Martinez-Rodriguez 2019]; a cysteine carbamoyl-switch is responsible for the inhibition of formamidase. Structure comparisons of Bacillus cereus AmiF and HpyAmiF [Martinez-Rodriguez 2019]
Source tissue in Helicobacter pylori: cell culture [Skouloubris 1997, Skouloubris 2001]
Variants in Helicobacter pylori: C166A (no enzymic activity) [Skouloubris 2001]; C166S (no enzymic activity) [Skouloubris 2001]; fur mutant (amidase activity at pH 5.5: wild-type 0.6, mutant 3.0 - at pH 7.0: wild-type 0.1, mutant 2.9) [van Vliet 2004]; fur mutant (formamidase activity at pH 5.5: wild-type 25, mutant 41 - at pH 7.0: wild-type 5, mutant 41) [van Vliet 2004]; fur mutant (urease activity at pH 5.5: wild-type 20, mutant 23 - at pH 7.0: wild-type 4, mutant 3) [van Vliet 2004]; nikR fur double mutant (amidase activity at pH 5.5: wild-type 0.6, mutant 1.9 - at pH 7.0: wild-type 0.1, mutant 3.0) [van Vliet 2004]; nikR fur double mutant (formamidase activity at pH 5.5: wild-type 25, mutant 30 - at pH 7.0: wild-type 5, mutant 40) [van Vliet 2004]; nikR fur double mutant (urease activity at pH 5.5: wild-type 20, mutant 14 - at pH 7.0: wild-type 4, mutant 6) [van Vliet 2004]; nikR mutant (amidase activity at pH 5.5: wild-type 0.6, mutant 0.2 - at pH 7.0: wild-type 0.1, mutant 0.1) [van Vliet 2004]; nikR mutant (formamidase activity at pH 5.5: wild-type 25, mutant 8 - at pH 7.0: wild-type 5, mutant 5) [van Vliet 2004]; nikR mutant (urease activity at pH 5.5: wild-type 20, mutant 13 - at pH 7.0: wild-type 4, mutant 5) [van Vliet 2004]
Subunits in Helicobacter pylori: homotetramer (4 * 3400, SDS-PAGE, 4 * 37300, deduced from gene sequence) [Skouloubris 2001]
Molecular weight in Helicobacter pylori: 37300 Da (4 * 3400, SDS-PAGE, 4 * 37300, deduced from gene sequence) [Skouloubris 2001]; 160000 Da (gel filtration) [Skouloubris 2001]
pH optimum in Helicobacter pylori: 6 [Skouloubris 2001]
pH range in Helicobacter pylori: 5-9 [Skouloubris 2001]
Temperature optimum in Helicobacter pylori: 45 °C [Skouloubris 2001]
Crystal structure in Helicobacter pylori: crystal structure of AmiF is solved to 1.75 A resolution using single-wavelength anomalous dispersion methods. The structure consists of a homohexamer related by 3fold symmetry in which each subunit has an alpha-beta-beta-alpha four-layer architecture characteristic of the nitrilase superfamily [Hung 2007]
Cloning in Helicobacter pylori: expression in Escherichia coli [Skouloubris 2001]; expression in Bacillus subtilis [Guo 2020]
Purification in Helicobacter pylori: recombinant protein [Skouloubris 2001]
Application in Helicobacter pylori: industry (recruiting a phosphite dehydrogenase/formamidase-driven antimicrobial contamination system in Bacillus subtilis for nonsterilized fermentation of acetoin. Nonsterilized fermentation of acetoin is realized by the engineered Bacillus subtilis. Under the nonsterilized condition, engineered Bacillus subtilis is able to efficiently prevent the growth of contaminating organisms, and the final acetoin titer and yield are achieved at 25.56 g/l and 0.37 g/g, respectively. The nonsterilized fermentation is favorable because of lower energy and cost, and elimination of the needed antibiotics) [Guo 2020]; synthesis (recruiting a phosphite dehydrogenase/formamidase-driven antimicrobial contamination system in Bacillus subtilis for nonsterilized fermentation of acetoin. Nonsterilized fermentation of acetoin is realized by the engineered Bacillus subtilis. Under the nonsterilized condition, engineered Bacillus subtilis is able to efficiently prevent the growth of contaminating organisms, and the final acetoin titer and yield are achieved at 25.56 g/l and 0.37 g/g, respectively. The nonsterilized fermentation is favorable because of lower energy and cost, and elimination of the needed antibiotics) [Guo 2020]
Names used in Helicobacter pylori: formamidase [van Vliet 2004]; formamidase AmiF [Hung 2007]; AmiF formamidase [Han 2007]; AmiF [Martinez-Rodriguez 2019]; HpyAmiF [Martinez-Rodriguez 2019]; FmdA [Guo 2020]

Protein in Bacillus cereus: studied in [Soriano-Maldonado 2011]; amiF (P59701) [Martinez-Rodriguez 2019]
Natural substrates and products in Bacillus cereus: acetamide + H2O -> acetate + NH3 [Soriano-Maldonado 2011]; formamide + H2O -> formate + NH3 (best substrate) [Soriano-Maldonado 2011]; propionamide, butyramide, isobutyramide, alaninamide, leucinamide, glycinamide, and urea are not recognized as substrates [Soriano-Maldonado 2011]; formamide + H2O -> formate + NH3 [Martinez-Rodriguez 2019]
Metals and ions in Bacillus cereus: the presence of K+, Na+, Ca2+, Mg2+, and Pb2+ has no significant effect on enzyme activity [Soriano-Maldonado 2011]
Inhibitors (-) in Bacillus cereus: Hg2+ (complete inhibition at concentrations above 15 mM) [Soriano-Maldonado 2011]; iodoacetamide (complete inhibition at concentrations above 15 mM) [Soriano-Maldonado 2011]; the presence of EDTA and dithiothreitol has no significant effect on enzyme activity [Soriano-Maldonado 2011]; Urea (inhibition kinetics and effects on enzyme structure, overview) [Martinez-Rodriguez 2019]
KM in Bacillus cereus: 108 mM for Formamide (in 100 mM sodium citrate buffer (pH 6.0), at 50°C) [Soriano-Maldonado 2011]
Function in Bacillus cereus: evolution (the enzyme is a nitrilase superfamily member) [Martinez-Rodriguez 2019]; a cysteine carbamoyl-switch is responsible for the inhibition of formamidase. Structure comparisons of BceAmiF and Helicobacter pylori AmiF [Martinez-Rodriguez 2019]
Variants in Bacillus cereus: E140D (the mutation does not significantly alter enzyme folding and shows no detectable activity) [Soriano-Maldonado 2011]; W136H (this mutation causes the absence of overexpression of the enzyme) [Soriano-Maldonado 2011]; Y191F (the mutation does not significantly alter enzyme folding and shows 11.8% activity compared to the wild type enzyme) [Soriano-Maldonado 2011]
Subunits in Bacillus cereus: homotetramer (4 * 38000, His-tagged enzyme, SDS-PAGE) [Soriano-Maldonado 2011]; homotetramer (4 * 38632, His-tagged enzyme, calculated from amino acid sequence) [Soriano-Maldonado 2011]; enzyme structure analysis by dynamic light scattering, circular dichroism, gel filtration, and mass spectrometry [Martinez-Rodriguez 2019]
Molecular weight in Bacillus cereus: 38000 Da (4 * 38000, His-tagged enzyme, SDS-PAGE) [Soriano-Maldonado 2011]; 38632 Da (4 * 38632, His-tagged enzyme, calculated from amino acid sequence) [Soriano-Maldonado 2011]; 135000-160000 Da (gel filtration) [Soriano-Maldonado 2011]
pH optimum in Bacillus cereus: 6 (maximum activity in citrate and cacodylate buffers at pH 6.0. Using sodium phosphate as the buffering agent as opposed to cacodylate/citrate, a decrease in enzyme activity is observed at pH 6.0) [Soriano-Maldonado 2011]; 6 (assay at) [Martinez-Rodriguez 2019]
Temperature optimum in Bacillus cereus: 50 °C [Soriano-Maldonado 2011]; 37 °C (assay at) [Martinez-Rodriguez 2019]
Temperature range in Bacillus cereus: 35-70 °C (about 50% activity at 35 and 70°C) [Soriano-Maldonado 2011]
Thermal stability in Bacillus cereus: 50-75 °C (after incubation at the optimal temperature for activity of the enzyme (50°C) for 40 h, the enzyme maintains around 95% of its initial activity. Activity is gradually lost when the enzyme is incubated at temperatures over 65°C for 30 min. The melting temperature is at 73.5°C) [Soriano-Maldonado 2011]
Crystal structure in Bacillus cereus: purified His-tagged enzyme in complex with acetate or urea, mixing of 13 mg/ml protein in 20 mM Tris-HCl, pH 8.0, with PEG448-49, 250 mM urea, pH 4.0, and 20% v/v glycerol in capillaries using the counter-diffusion technique, 20°C, X-ray diffraction structure determination and analysis at 1.78 A and 2.15 A resolution, respectively [Martinez-Rodriguez 2019]
Cloning in Bacillus cereus: expressed in Escherichia coli BL21(DE3) cells [Soriano-Maldonado 2011]; gene amiF, recombinant expression of His-tagged enzyme in Escherichia coli strain BL21 (DE3) [Martinez-Rodriguez 2019]
Purification in Bacillus cereus: Talon metal-affinity resin column chromatography and Superdex 200 gel filtration [Soriano-Maldonado 2011]; recombinant His-tagged enzyme from Escherichia coli strain BL21 (DE3) by nickel affinity chromatography and gel filtration [Martinez-Rodriguez 2019]
Names used in Bacillus cereus: AmiF [Soriano-Maldonado 2011, Martinez-Rodriguez 2019]; BceAmiF [Martinez-Rodriguez 2019]

Protein in Paracoccidioides brasiliensis: Q8J0S3 [Borges 2005]; PAAG_03333 (C1GWV9) (isolate 01 (ATCC MYA-826)) [Borges 2010]
Natural substrates and products in Paracoccidioides brasiliensis: formamide + H2O -> formate + NH3 [Borges 2005]
Substrates and products in Paracoccidioides brasiliensis: formamide + H2O -> formate + NH3 (activity assay) [Borges 2005]; formamide + H2O -> formate + NH3 [Borges 2010]
Specific activity in Paracoccidioides brasiliensis: 1.24 µmol/min/mg (yeast) [Borges 2005]; 1.79 µmol/min/mg (mycelium) [Borges 2005]; 2.73 µmol/min/mg (purified recombinant formamidase) [Borges 2005]
Localisation in Paracoccidioides brasiliensis: cytoplasm (putative, theoretical computational analysis) [Borges 2005]; cell wall [Borges 2010]; cytoplasm [Borges 2010]
Source tissue in Paracoccidioides brasiliensis: mycelium [Borges 2005]
Subunits in Paracoccidioides brasiliensis: homotetramer (4 * 45000, SDS-PAGE) [Borges 2010]; homotetramer (4 * 43300, native state, native PAGE) [Borges 2010]
Molecular weight in Paracoccidioides brasiliensis: 45000 Da (SDS-PAGE and Western blot analysis) [Borges 2005]; 43300 Da (4 * 43300, native state, native PAGE) [Borges 2010]; 45000 Da (4 * 45000, SDS-PAGE) [Borges 2010]; 180000 Da (SDS-PAGE, the 180000 Da purified protein yields a heat-denatured species of 45000 Da) [Borges 2010]; 191000 Da (purified formamidase, native PAGE) [Borges 2010]
pH optimum in Paracoccidioides brasiliensis: 7.4 (activity assay) [Borges 2005]
Temperature optimum in Paracoccidioides brasiliensis: 37 °C (activity assay) [Borges 2005]
pI in Paracoccidioides brasiliensis: 6 (isoelectric focusing) [Borges 2005]
Cloning in Paracoccidioides brasiliensis: into the SalI/NotI sites of the Vector pGEX-4T-3, fused to glutathione S-transferase (GST) [Borges 2005]; expressed in Escherichia coli BL21(DE3) cells [Borges 2010]
Purification in Paracoccidioides brasiliensis: expressed in the soluble form by Escherichia coli XL1 Blue MRF cells (5mg fusion protein per liter culture), purified on a Glutathione Sepharose 4B Resin column, cleaved with thrombin [Borges 2005]; glutatione Sepharose column chromatography, DEAE Sepharose column chromatography, and phenyl Sepharose column chromatography [Borges 2010]
Names used in Paracoccidioides brasiliensis: Fmd [Borges 2005, Borges 2010]; formamidase [Borges 2005]; Formamide amidohydrolase [Borges 2005]; formamide aminohydrolase [Borges 2010]

Protein in Methylophilus methylotrophus: studied in [Mills 1998, Wyborn 1996, Wyborn N.R.; Scherr 1994]
Substrates and products in Methylophilus methylotrophus: formamide + H2O -> formate + NH3 [Wyborn 1996]; acetamide + H2O -> acetic acid + NH3 (very low activity) [Wyborn N.R.; Scherr 1994]; acrylamide + H2O -> acrylic acid + NH3 (very low activity) [Wyborn N.R.; Scherr 1994]; butyramide + H2O -> butyric acid + NH3 (very low activity) [Wyborn N.R.; Scherr 1994]; formamide + H2O -> formate + NH3 (product: source of nitrogen for growth and contribution to energy economy of the cell) [Wyborn N.R.; Scherr 1994]; propionamide + H2O -> propionic acid + NH3 (very low activity) [Wyborn N.R.; Scherr 1994]
Inhibitors (-) in Methylophilus methylotrophus: Thiourea (competitive inhibition, Ki: 4.6 mM) [Wyborn 1996]
Ki in Methylophilus methylotrophus: 4.6 mM for Thiourea [Wyborn 1996]
KM in Methylophilus methylotrophus: 2.1 mM for Formamide [Wyborn N.R.; Scherr 1994]
kcat in Methylophilus methylotrophus: 60.7 s-1 for Formamide [Wyborn N.R.; Scherr 1994]
Specific activity in Methylophilus methylotrophus: 37.4 µmol/min/mg [Wyborn N.R.; Scherr 1994]
Localisation in Methylophilus methylotrophus: cytosol [Mills 1998, Wyborn N.R.; Scherr 1994]
Source tissue in Methylophilus methylotrophus: cell culture enhanced activity during dual CN-limited growth conditions [Mills 1998]; cell culture [Wyborn 1996]; cell culture (induction of enzyme synthesis using formamide- or acetamide-containing media) [Wyborn N.R.; Scherr 1994]
Subunits in Methylophilus methylotrophus: trimer (3 * 44481, electrospray mass spectrometry) [Wyborn 1996]; dimer (alpha2, 2 * 51000, SDS-PAGE) [Wyborn N.R.; Scherr 1994]
Molecular weight in Methylophilus methylotrophus: 44481 Da (3 * 44481, electrospray mass spectrometry) [Wyborn 1996]; 133000-137000 Da (gel filtration, non-denaturing PAGE) [Wyborn 1996]; 51000 Da (alpha2, 2 * 51000, SDS-PAGE) [Wyborn N.R.; Scherr 1994]; 123000 Da (gel filtration) [Wyborn N.R.; Scherr 1994]
Cloning in Methylophilus methylotrophus: expression in Escherichia coli [Wyborn N.R.; Scherr 1994]
Purification in Methylophilus methylotrophus: to homogeneity [Wyborn 1996, Wyborn N.R.; Scherr 1994]

Protein in Lupinus albus: B9VXW6 (white lupin) [Rath 2010]
Substrates and products in Lupinus albus: formamide + H2O -> formate + NH3 [Rath 2010]; formamidase shows no activity with nicotinamide [Rath 2010]; propionamide + H2O -> propionate + NH3 [Rath 2010]
KM in Lupinus albus: 56 mM for Formamide (native formamidase, pH and temperature not specified in the publication) [Rath 2010]; 71 mM for Formamide (recombinant formamidase, pH and temperature not specified in the publication) [Rath 2010]; 120 mM for Propionamide (recombinant formamidase, pH and temperature not specified in the publication) [Rath 2010]
Source tissue in Lupinus albus: root [Rath 2010]
Molecular weight in Lupinus albus: 49770 Da (calculated from amino acid sequence) [Rath 2010]; 52000 Da (recombinant His-tagged enzyme) [Rath 2010]
pH optimum in Lupinus albus: 7 [Rath 2010]
pH range in Lupinus albus: 6-9 [Rath 2010]
Temperature optimum in Lupinus albus: 40 °C (recombinant formamidase) [Rath 2010]
Temperature range in Lupinus albus: 30-50 °C (recombinant formamidase) [Rath 2010]
Cloning in Lupinus albus: expressed in Escherichia coli BL21 Star (DE3) cells [Rath 2010]
Purification in Lupinus albus: MagneHis protein purification system [Rath 2010]
Names used in Lupinus albus: Fmd [Rath 2010]

Protein in Caldanaerobacter subterraneus subsp. tengcongensis: TTE1919 (Q8R8S5) [Wu 2005, Qian 2012]
Metals and ions in Caldanaerobacter subterraneus subsp. tengcongensis: Ca2+ (contains 5 Ca2+ ions) [Qian 2012]; Zn2+ (contains 4 Zn2+ ions) [Qian 2012]
Variants in Caldanaerobacter subterraneus subsp. tengcongensis: SeMet-substituted form (MAD data collection) [Wu 2005]
Subunits in Caldanaerobacter subterraneus subsp. tengcongensis: homotetramer (4 * 32000, calculated from amino acid sequence) [Qian 2012]
Molecular weight in Caldanaerobacter subterraneus subsp. tengcongensis: 31880 Da (predicted) [Wu 2005]; 32000 Da (4 * 32000, calculated from amino acid sequence) [Qian 2012]
Crystal structure in Caldanaerobacter subterraneus subsp. tengcongensis: hanging drop vapor diffusion method, using 0.2 M calcium acetate, 0.1 M sodium cacodylate and 18% (w/v) PEG 8000 pH 6.2 for the native protein or 18% (w/v) PEG 8000, 0.2 M calcium acetate and 0.1 M sodium acetate pH 5.8 for the SeMet-substituted protein [Qian 2012]
Cloning in Caldanaerobacter subterraneus subsp. tengcongensis: Escherichia coli strain Rosetta (DE3), 20-residue His-tag at N-terminus [Wu 2005]; the native soluble protein is expressed in Escherichia coli Rosetta (DE3) cells, the SeMet-substituted protein is expressed in the methionine-auxotrophic Escherichia coli strain B834 (DE3) [Qian 2012]
Purification in Caldanaerobacter subterraneus subsp. tengcongensis: Ni-NTA His-binding affinity chromatography, gel filtration on a Sephacryl S-200 column [Wu 2005]
Names used in Caldanaerobacter subterraneus subsp. tengcongensis: acetamidase/formamidase [Wu 2005, Qian 2012]; Amds/fmds [Wu 2005, Qian 2012]; formamidase [Wu 2005]; TE19 [Qian 2012]

Protein in Mycolicibacterium smegmatis: studied in [Clarke 1970]
Substrates and products in Mycolicibacterium smegmatis: acetamide + H2O -> acetic acid + NH3 [Clarke 1970]; butyramide + H2O -> butyric acid + NH3 (high acitivity) [Clarke 1970]; formamide + H2O -> formate + NH3 (best substrate) [Clarke 1970]; propionamide + H2O -> propionic acid + NH3 [Clarke 1970]
Source tissue in Mycolicibacterium smegmatis: cell culture [Clarke 1970]

Protein in Bacillus cereus CECT 5050T: studied in [Soriano-Maldonado 2011]
Natural substrates and products in Bacillus cereus CECT 5050T: acetamide + H2O -> acetate + NH3 [Soriano-Maldonado 2011]; formamide + H2O -> formate + NH3 (best substrate) [Soriano-Maldonado 2011]; propionamide, butyramide, isobutyramide, alaninamide, leucinamide, glycinamide, and urea are not recognized as substrates [Soriano-Maldonado 2011]

Protein in Cupriavidus necator: studied in [Friedrich 1981]
Substrates and products in Cupriavidus necator: formamide + H2O -> formate + NH3 [Friedrich 1981]
Source tissue in Cupriavidus necator: cell culture (induction of enzyme synthesis using formamide- or acetamide-containing media) [Friedrich 1981]

Protein in Mycolicibacterium fortuitum: studied in [Magalhaes 1972]
Substrates and products in Mycolicibacterium fortuitum: formamide + H2O -> formate + NH3 [Magalhaes 1972]
Source tissue in Mycolicibacterium fortuitum: cell culture (only detectable in fast growing strains) [Magalhaes 1972]

Protein in Mycolicibacterium phlei / Pseudomonas aeruginosa: studied in [Clarke 1970]
Substrates and products in Mycolicibacterium phlei / Pseudomonas aeruginosa: formamide + H2O -> formate + NH3 [Clarke 1970]
Source tissue in Mycolicibacterium phlei / Pseudomonas aeruginosa: cell culture [Clarke 1970]

Protein in Pseudomonas aeruginosa 8602: studied in [Clarke 1970]
Substrates and products in Pseudomonas aeruginosa 8602: formamide + H2O -> formate + NH3 [Clarke 1970]

Protein in Bacillus cereus ATCC 14579 / Bacillus cereus CECT 148 / Bacillus cereus DSM 31 / Bacillus cereus JCM 2152 / Bacillus cereus NBRC 15305 / Bacillus cereus NCIMB 9373 / Bacillus cereus NRRL B-3711: amiF (P59701) [Martinez-Rodriguez 2019]
Natural substrates and products in Bacillus cereus ATCC 14579 / Bacillus cereus CECT 148 / Bacillus cereus DSM 31 / Bacillus cereus JCM 2152 / Bacillus cereus NBRC 15305 / Bacillus cereus NCIMB 9373 / Bacillus cereus NRRL B-3711: formamide + H2O -> formate + NH3 [Martinez-Rodriguez 2019]

Protein in Helicobacter pylori 26695: amiF (O25836) [Martinez-Rodriguez 2019]
Natural substrates and products in Helicobacter pylori 26695: formamide + H2O -> formate + NH3 [Martinez-Rodriguez 2019]

Protein in Helicobacter pylori ATCC 700392: amiF (O25836) [Martinez-Rodriguez 2019, Guo 2020]
Natural substrates and products in Helicobacter pylori ATCC 700392: formamide + H2O -> formate + NH3 [Martinez-Rodriguez 2019]

Substrates and products in Cupriavidus necator H16 / ATCC 23440 / NCIB 10442 / S-10-1: formamide + H2O -> formate + NH3 [Friedrich 1981]

References:
[Mills 1998] Mills, J.; Greenwood, J.A.; Jones, C.W. The effect of growth in continuous culture at various input C:N ratios on the expression of proteins involved in the transport and metabolism of methanol and short-chain amides by Methylophilus methylotrophus (1998), FEMS Microbiol. Lett., 161, 173-178.
[Skouloubris 1997] Skouloubris, S.; Labigne, A.; de Reuse H. Identification and characterization of an aliphatic amidase in Helicobacter pylori (1997), Mol. Microbiol., 25, 989-998.
[Wyborn 1996] Wyborn, N.R.; Mills, J.; Williams, S.G.; Jones, C.W. Molecular characterization of formamidase from Methylophilus methylotrophus (1996), Eur. J. Biochem., 240, 314-322.
[Wyborn N.R.; Scherr 1994] Wyborn N.R.; Scherr, D.J.; Jones, C.W. Purification, properties and heterologous expression of formamidase from Methylophilus methylotrophus (1994), Microbiology, 140, 191-195.
[Friedrich 1981] Friedrich, C.G.; Mitrenga, G. Utilization of aliphatic amides and formation of two different amidases by Alcaligenes eutrophus (1981), J. Gen. Microbiol., 125, 367-374.
[Magalhaes 1972] Magalhaes, M.; Campos, G.; Almeida, T. Formidase activity in mycobacteria (1972), Rev. Microbiol., 3, 45-46.
[Clarke 1970] Clarke, P.H. The aliphatic amidases of Pseudomonas aeruginosa (1970), Adv. Microb. Physiol., 4, 179-222.
[Skouloubris 2001] Skouloubris, S.; Labigne, A.; de Reuse H. The AmiE aliphatic amidase and AmiF formamidase of Helicobacter pylori: natural evolution of two enzyme paralogues (2001), Mol. Microbiol., 40, 596-609.
[Wu 2005] Wu, G.; Huang, Q.; Tang, Y.; Unno, H.; Kusunoki, M. Crystallization and preliminary crystallographic study of a recombinant predicted acetamidase/formamidase from the thermophile Thermoanaerobacter tengcongensis (2005), Acta Crystallogr. Sect. F, F61, 106-108.
[van Vliet 2004] van Vliet, A.H.; Kuipers, E.J.; Stoof, J.; Poppelaars, S.W.; Kusters, J.G. Acid-responsive gene induction of ammonia-producing enzymes in Helicobacter pylori is mediated via a metal-responsive repressor cascade (2004), Infect. Immun., 72, 766-773.
[Borges 2005] Borges, C.L.; Pereira, M.; Felipe, M.S.; de Faria, F.P.; Gomez, F.J.; Deepe, G.S.; Soares, C.M. The antigenic and catalytically active formamidase of Paracoccidioides brasiliensis: protein characterization, cDNA and gene cloning, heterologous expression and functional analysis of the recombinant protein (2005), Microbes Infect., 7, 66-77.
[Hung 2007] Hung, C.L.; Liu, J.H.; Chiu, W.C.; Huang, S.W.; Hwang, J.K.; Wang, W.C. Crystal structure of Helicobacter pylori formamidase AmiF reveals a cysteine-glutamate-lysine catalytic triad (2007), J. Biol. Chem., 282, 12220-12229.
[Han 2007] Han, W.; Zhou, Y.; Luo, Q.; Yao, Y.; Li, Z. On the 3D structure and catalytic mechanism study of AmiF formamidase of Helicobacter pylori (2007), Polymer, 48, 3726-3731.
[Borges 2010] Borges, C.L.; Parente, J.A.; Barbosa, M.S.; Santana, J.M.; Bao, S.N.; de Sousa, M.V.; de Almeida Soares, C.M. Detection of a homotetrameric structure and protein-protein interactions of Paracoccidioides brasiliensis formamidase lead to new functional insights (2010), FEMS Yeast Res., 10, 104-113.
[Rath 2010] Rath, M.; Salas, J.; Parhy, B.; Norton, R.; Menakuru, H.; Sommerhalter, M.; Hatlstad, G.; Kwon, J.; Allan, D.; Vance, C.; Uhde-Stone, C. Identification of genes induced in proteoid roots of white lupin under nitrogen and phosphorus deprivation, with functional characterization of a formamidase (2010), Plant Soil, 334, 137-150.
[Soriano-Maldonado 2011] Soriano-Maldonado, P.; Martinez-Gomez, A.I.; Andujar-Sanchez, M.; Neira, J.L.; Clemente-Jimenez, J.M.; Las Heras-Vazquez, F.J.; Rodriguez-Vico, F.; Martinez-Rodriguez, S. Biochemical and mutational studies of the Bacillus cereus CECT 5050T formamidase support the existence of a C-E-E-K tetrad in several members of the nitrilase superfamily (2011), Appl. Environ. Microbiol., 77, 5761-5769.
[Qian 2012] Qian, M.; Huang, Q.; Wu, G.; Lai, L.; Tang, Y.; Pei, J.; Kusunoki, M. Crystal structure analysis of a recombinant predicted acetamidase/formamidase from the thermophile Thermoanaerobacter tengcongensis (2012), Protein J., 31, 166-174.
[Martinez-Rodriguez 2019] Martinez-Rodriguez, S.; Conejero-Muriel, M.; Gavira, J.A. A novel cysteine carbamoyl-switch is responsible for the inhibition of formamidase, a nitrilase superfamily member (2019), Arch. Biochem. Biophys., 662, 151-159 .
[Guo 2020] Guo, Z.W.; Ou, X.Y.; Liang, S.; Gao, H.F.; Zhang, L.Y.; Zong, M.H.; Lou, W.Y. Recruiting a phosphite dehydrogenase/formamidase-driven antimicrobial contamination system in Bacillus subtilis for nonsterilized fermentation of acetoin (2020), ACS Synth. Biol., 9, 2537-2545.